AGE2 (SGD:S000001306)
GO-CAM causal activity model. Organism: Saccharomyces cerevisiae S288C.

Annotated activities:
- AGE2 has GTPase activator activity; input ARF1; part of negative regulation of GTPase activity [PMID 42714338]
- AGE2 has GTPase activator activity [PMID 12627398]
- AGE2 acts in endoplasmic reticulum to Golgi vesicle-mediated transport [PMID 9677411]
- AGE2 acts occurs in Golgi trans cisterna [PMID 37672345]
- AGE2 acts in intra-Golgi vesicle-mediated transport [PMID 9677411]
- AGE2 has zinc ion binding [PMID 30358795]
Other statements:
- AGE2 (located in cytosol) [PMID 26928762]